Candidate Homo sapiens genes, from OCR of the figure and alias matching: PRDX4, PPP2R1A, SERPINH1, NPM1, ANXA2, SERPINB2, G6PD, HYOU1, TALDO1
Candidate Mus musculus genes, from OCR of the figure and alias matching: Prdx4, Ppp2r1a, Serpinh1, Npm1, Anxa2, Serpinb2, Hyou1, Taldo1

Caption: The top-scoring network created by Ingenuity Pathway Analysis. This network exhibited metastatic potential associated abundance changes for at least 27 of the 35 proteins in this network. Shaded genes are those identified in this study with color intensities representative of abundance changes in highly metastatic melanoma cells as follows: red ≥ 100-fold increase; shades of pink 2- to 100-fold increase; dark green ≥ 100-fold decrease; shades of green 2- to 100-fold decrease. The meaning of node shapes is defined in the insert. Some networks include metabolites as indicated by the symbols legend. The orange outlines on pathway shapes highlight proteins (genes) previously implicated in cancer. The software and/or the proteomics data did not consistently distinguish between protein family members and therefore in a few cases proteins were highlighted if a closely homologous protein was identified in the 3-D analysis.
Paper: A systems biology analysis of metastatic melanoma using in-depth three-dimensional protein profiling. Mee-Jung Han, et al. Proteomics. ;10(24):4450-4462. PMC3070844, F3
Pathway figure: Top-scoring network created by Ingenuity Pathway Analysis
